Text mining of the figure suggests these Homo sapiens genes: GRB2, HGF, SRC, GAB1, STAT3
Text mining of the figure suggests these Mus musculus genes: Grb2, Hgf, Src, Gab1, Stat3

Caption: Schematic representation of the HGF/MET signaling pathway []. The binding of HGF to MET induces conformational changes, receptor dimerization, trans-phosphorylation of tyrosine residues in the catalytic domain of MET, and phosphorylation of tyrosine residues in the carboxyl-terminal tail. The phosphorylated tyrosine residues create docking sites for several adaptor molecules and kinase substrates. MET activation results in subsequent activation of signaling pathways that include ERK/MAPK, PI3K/AKT and STAT3, which mediate MET-dependent cell proliferation, survival, migration, and invasion. Capmatinib, tepotinib, and savolitinib block the phosphorylation of tyrosine residues
Paper: Therapeutic strategies in METex14 skipping mutated non-small cell lung cancer. Leylah M. Drusbosky, et al. J Hematol Oncol. 2021;14:129. PMC8381548, F1
Pathway figure: Therapeutic strategies in METex14 skipping mutated non-small cell lung cancer
